ModelSEED model template for fungi. Each reaction is followed by the functional roles that bring it into a model.

NAD + Sorbitol <=> NADH + H+ + D-Fructose (rxn00634; conditional)
  requires: Sorbitol dehydrogenase (EC 1.1.1.14) OR L-iditol 2-dehydrogenase (EC 1.1.1.14) OR D-iditol 2-dehydrogenase (EC 1.1.1.15)
ATP + D-Fructose <=> ADP + H+ + D-fructose-1-phosphate (rxn00627; conditional)
ATP + D-fructose-1-phosphate <=> ADP + H+ + D-fructose-1,6-bisphosphate (rxn01492; conditional)
  requires: Tagatose-6-phosphate kinase (EC 2.7.1.144) AND 1-phosphofructokinase (EC 2.7.1.56)
D-Mannose <=> D-Fructose (rxn00636; conditional)
D-Fructose + Protein N-pros-phosphohistidine <=> D-fructose-1-phosphate + Protein histidine (rxn06348; conditional)
D-fructose-1-phosphate <=> Glycerone-phosphate + D-Glyceraldehyde (rxn01870; conditional)
  requires: Fructose-bisphosphate aldolase class II (EC 4.1.2.13)
ATP + D-Glyceraldehyde <=> ADP + H+ + Glyceraldehyde3-phosphate (rxn00780; conditional)
H2O + GDP-mannose <=> 2 H+ + GMP + D-Mannose1-phosphate (rxn00639; conditional)
NADP + Sorbitol <=> NADPH + D-Glucose + H+ (rxn01310; conditional)
  requires: aldehyde reductase (EC 1.1.1.21)
L-Rhamnose <=> L-Rhamnulose (rxn01761; conditional)
  requires: L-rhamnose isomerase (EC 5.3.1.14)
ATP + L-Rhamnulose <=> ADP + H+ + L-Rhamnulose 1-phosphate (rxn02161; conditional)
  requires: Rhamnulokinase (EC 2.7.1.5)
L-Rhamnulose 1-phosphate <=> Glycerone-phosphate + L-Lactaldehyde (rxn01621; conditional)
  requires: (Predicted lactaldehyde dehydrogenase (EC 1.2.1.22) AND Predicted rhamnulose-1-phosphate aldolase (EC 4.1.2.19)) OR Rhamnulose-1-phosphate aldolase (EC 4.1.2.19)
2-Dehydro-3-deoxy-L-rhamnonate <=> Pyruvate + L-Lactaldehyde (rxn01619; conditional)
L-Fuculose1-phosphate <=> Glycerone-phosphate + L-Lactaldehyde (rxn01620; conditional)
  requires: L-fuculose phosphate aldolase (EC 4.1.2.17)
L-Rhamnose <=> L-Rhamnofuranose (rxn01762; gapfilling)
NAD + L-Rhamnofuranose <=> NADH + H+ + L-Rhamno-1,4-lactone (rxn02770; conditional)
  requires: L-rhamnose 1-dehydrogenase (EC 1.1.1.173)
H2O + L-Rhamno-1,4-lactone <=> H+ + L-Rhamnonate (rxn02675; conditional)
  requires: L-rhamnono-1,4-lactonase (EC 3.1.1.65)
L-Rhamnonate <=> H2O + 2-Dehydro-3-deoxy-L-rhamnonate (rxn02676; conditional)
H2O + ADP-mannose <=> AMP + 2 H+ + D-Mannose1-phosphate (rxn01936; conditional)
FAD + Sorbitol <=> L-Sorbose + FADH2 (rxn02092; conditional)
  requires: D-sorbitol dehydrogenase (acceptor) (EC 1.1.99.21)
L-Sorbose + Protein N-pros-phosphohistidine <=> L-Sorbose 1P + Protein histidine (rxn06578; conditional)
NADPH + H+ + L-Sorbose 1P <=> NADP + D-glucitol 6-phosphate (rxn02313; conditional)
  requires: L-sorbose 1-phosphate reductase (EC 1.1.1.-)
NAD + D-glucitol 6-phosphate <=> NADH + H+ + D-fructose-6-phosphate (rxn03886; conditional)
  requires: Sorbitol-6-phosphate 2-dehydrogenase (EC 1.1.1.140) OR sorbitol-6-phosphate 2-dehydrogenase (EC 1.1.1.140)
ATP + D-fructose-6-phosphate <=> ADP + H+ + D-Fructose 2,6-bisphosphate (rxn01971; conditional)
  requires: 6-phosphofructo-2-kinase (EC 2.7.1.105)
H2O + D-Fructose 2,6-bisphosphate <=> Phosphate + beta-D-Fructose 2-phosphate (rxn01969; conditional)
H2O + beta-D-Fructose 2-phosphate <=> Phosphate + D-Fructose (rxn00632; conditional)
NAD + D-Mannitol <=> NADH + H+ + D-Fructose (rxn00629; conditional)
  requires: Multiple polyol-specific dehydrogenase (EC 1.1.1.-) OR D-arabinitol 4-dehydrogenase (EC 1.1.1.11) OR mannitol 2-dehydrogenase (EC 1.1.1.67)
NADP + D-Mannitol <=> NADPH + H+ + D-Fructose (rxn00630; conditional)
  requires: mannitol 2-dehydrogenase (NADP+) (EC 1.1.1.138)
L-Fucose <=> L-Fuculose (rxn02263; conditional)
  requires: L-fucose isomerase (EC 5.3.1.25) OR arabinose isomerase (EC 5.3.1.3)
ATP + L-Fuculose <=> ADP + H+ + L-Fuculose1-phosphate (rxn02319; conditional)
  requires: L-fuculokinase (EC 2.7.1.51)
ATP + D-Allose <=> ADP + H+ + D-Allose 6-phosphate (rxn02552; conditional)
D-Allose 6-phosphate <=> Allulose 6-phosphate (rxn08113; conditional)
Allulose 6-phosphate <=> D-fructose-6-phosphate (rxn08118; conditional)
L-Fuconate <=> H2O + 2-Dehydro-3-deoxy-L-fuconate (rxn02617; conditional)
  requires: L-fuconate dehydratase (EC 4.2.1.68)
GDP-mannose + 3-Phosphoglycerate <=> GDP + H+ + 2-(alpha-D-Mannosyl)-3-phosphoglycerate (rxn04021; conditional)
H2O + 2-(alpha-D-Mannosyl)-3-phosphoglycerate <=> Phosphate + alpha-Mannosylglycerate (rxn04037; conditional)
Sorbitol + Protein N-pros-phosphohistidine <=> D-glucitol 6-phosphate + Protein histidine (rxn06983; conditional)
NAD + L-Fucose <=> NADH + H+ + L-Fucono-1,5-lactone (rxn14044; conditional)
  requires: D-threo-aldose 1-dehydrogenase (EC 1.1.1.122)
2 Cytochrome c3+ + D-Mannitol <=> D-Fructose + 2 Cytochrome c2+ (rxn00626; conditional)
  requires: mannitol dehydrogenase (cytochrome) (EC 1.1.2.2)
H2O + D-mannitol, 1-(dihydrogenphosphate) <=> Phosphate + D-Mannitol (rxn01560; conditional)
D-Mannitol + Protein N-pros-phosphohistidine <=> Protein histidine + D-mannitol, 1-(dihydrogenphosphate) (rxn06224; conditional)

These steps belong to the pathway Fructose and mannose metabolism.